Pathway figure: Representation of the p53 signaling pathway map from KEGG
Paper: Cadmium Impairs p53 Activity in HepG2 Cells. C. Urani, et al. ISRN Toxicol. 2014;2014:976428. PMC3976861, F2
Candidate Homo sapiens genes, from OCR of the figure and alias matching: ATM, AN, RAN, BAX, COP1

Caption: Representation of the p53 signaling pathway map from KEGG. The genes identified as regulated in 10 μm Cd-treated HepG2 cells are colored in the p53 signaling pathway map. The genes in red are upregulated and those in green are downregulated. Genes identified as regulated have a false discovery rate corrected P value smaller than 0.05 and fold change greater than 2.
